Pathway figure: Therapeutic Potential of SphK1 Inhibitors Based on Abnormal Expression of SphK1 in Inflammatory Immune Related-Diseases
Paper: Therapeutic Potential of SphK1 Inhibitors Based on Abnormal Expression of SphK1 in Inflammatory Immune Related-Diseases. Yanhong Bu, et al. Front Pharmacol. 2021;12:733387. PMC8560647, F1

Caption: (A) Sphingolipid biosynthesis and degradation pathways. Ceramide (Cer) is the central core of sphingolipid metabolism, which is generated through the de novo synthesis pathway starting from serine and palmintoyl CoA, the SMase pathway by direct degradation of sphingomyelin (SM), and phosphorylation degradation of ceraminde-1-phosphate (C1P). Under the action of ceramidase, Cer is converted into sphingosine (Sph), which can be further phosphorylated by SphKs to form S1P. S1P lyase catalyzes irreversible exit from this pathway. Cer and Sph induce cell cycle arrest and apoptosis, whereas C1P and S1P promote cell proliferation and growth and induce inflammation. (B) The balance of sphingolipid-rheostat. Interconversion between Cer/Sph and S1P via SphKs. Cer/Sph induced cell death, whereas S1P promoted cell proliferation and survival. Sphingolipid-rheostat is formed between Cer/Sph and S1P, which determines cell death or survival. SphKs has intrinsic catalytic activity that helps maintain normal physiological levels through the balance of sphingolipid-rheostat, and is also influenced by Erk1/2, growth factors, and transcription level.
